Pathway figure: Balanced signaling through the TGFB receptors type I, ALK1 and ALK5, in endothelial cells
Paper: Hereditary Hemorrhagic Telangiectasia, a Vascular Dysplasia Affecting the TGF-β Signaling Pathway. Africa Fernández-L, et al. Clin Med Res. 2006 Mar;4(1):66-78. PMC1435660, F3
Text mining of the figure suggests these Homo sapiens genes: TGFB1, TGFB2, TGFB3, TGFBR1

Caption: Balanced signaling through the TGF-β receptors type I, ALK1 and ALK5, in endothelial cells. When the TGF-β response is transmitted via ALK1, the proliferation and migration genes are stimulated giving rise to the activated phase of angiogenesis (activated endothelium). However, when the ALK5 pathway is predominant, the genes coding for extracellular matrix (ECM) components are upregulated and the proliferation and cell migration genes are repressed, leading to a quiescent endothelium. In addition, ALK1 and ALK5 functionally regulate each other. Adapted from Lebrin et al.
